# YBX1-AKT1 complex

Organism: Homo sapiens

## Subunits
RAC-alpha serine/threonine-protein kinase (AKT1, UniProt P31749), EC 2.7.11.1. AKT1 is one of 3 closely related serine/threonine-protein kinases (AKT1, AKT2 and AKT3) called the AKT kinase, and which regulate many processes including metabolism, proliferation, cell survival, growth and angiogenesis. This is mediated through serine and/or threonine phosphorylation of a range of downstream substrates. Over 100 substrate candidates have been reported so far, but for most of them, no isoform specificity has been reported. AKT is responsible of the regulation of glucose uptake by mediating insulin-induced translocation of the SLC2A4/GLUT4 glucose transporter to the cell surface. Phosphorylation of PTPN1 at 'Ser-50' negatively modulates its phosphatase activity preventing dephosphorylation of the insulin receptor and the attenuation of insulin signaling. Phosphorylation of TBC1D4 triggers the binding of this effector to inhibitory 14-3-3 proteins, which is required for insulin-stimulated glucose transport. AKT regulates also the storage of glucose in the form of glycogen by phosphorylating GSK3A at 'Ser-21' and GSK3B at 'Ser-9', resulting in inhibition of its kinase activity. Phosphorylation of GSK3 isoforms by AKT is also thought to be one mechanism by which cell proliferation is driven. AKT regulates also cell survival via the phosphorylation of MAP3K5 (apoptosis signal-related kinase). Phosphorylation of 'Ser-83' decreases MAP3K5 kinase activity stimulated by oxidative stress and thereby prevents apoptosis. AKT mediates insulin-stimulated protein synthesis by phosphorylating TSC2 at 'Ser-939' and 'Thr-1462', thereby activating mTORC1 signaling and leading to both phosphorylation of 4E-BP1 and in activation of RPS6KB1. AKT is involved in the phosphorylation of members of the FOXO factors (Forkhead family of transcription factors), leading to binding of 14-3-3 proteins and cytoplasmic localization. In particular, FOXO1 is phosphorylated at 'Thr-24', 'Ser-256' and 'Ser-319'. FOXO3 and FOXO4 are phosphorylated on equivalent sites. AKT has an important role in the regulation of NF-kappa-B-dependent gene transcription and positively regulates the activity of CREB1 (cyclic AMP (cAMP)-response element binding protein). The phosphorylation of CREB1 induces the binding of accessory proteins that are necessary for the transcription of pro-survival genes such as BCL2 and MCL1. AKT phosphorylates 'Ser-454' on ATP citrate lyase (ACLY), thereby potentially regulating ACLY activity and fatty acid synthesis. Activates the 3B isoform of cyclic nucleotide phosphodiesterase (PDE3B) via phosphorylation of 'Ser-273', resulting in reduced cyclic AMP levels and inhibition of lipolysis. Phosphorylates PIKFYVE on 'Ser-318', which results in increased PI(3)P-5 activity. The Rho GTPase-activating protein DLC1 is another substrate and its phosphorylation is implicated in the regulation cell proliferation and cell growth. AKT plays a role as key modulator of the AKT-mTOR signaling pathway controlling the tempo of the process of newborn neurons integration during adult neurogenesis, including correct neuron positioning, dendritic development and synapse formation. Signals downstream of phosphatidylinositol 3-kinase (PI(3)K) to mediate the effects of various growth factors such as platelet-derived growth factor (PDGF), epidermal growth factor (EGF), insulin and insulin-like growth factor I (IGF-I). AKT mediates the antiapoptotic effects of IGF-I. Essential for the SPATA13-mediated regulation of cell migration and adhesion assembly and disassembly. May be involved in the regulation of the placental development. Phosphorylates STK4/MST1 at 'Thr-120' and 'Thr-387' leading to inhibition of its: kinase activity, nuclear translocation, autophosphorylation and ability to phosphorylate FOXO3. Phosphorylates STK3/MST2 at 'Thr-117' and 'Thr-384' leading to inhibition of its: cleavage, kinase activity, autophosphorylation at Thr-180, binding to RASSF1 and nuclear translocation. Phosphorylates SRPK2 and enhances its kinase activity towards SRSF2 and ACIN1 and promotes its nuclear translocation. Phosphorylates RAF1 at 'Ser-259' and negatively regulates its activity. Phosphorylation of BAD stimulates its pro-apoptotic activity. Phosphorylates KAT6A at 'Thr-369' and this phosphorylation inhibits the interaction of KAT6A with PML and negatively regulates its acetylation activity towards p53/TP53.
Nuclease-sensitive element-binding protein 1 (YBX1, UniProt P67809). Mediates pre-mRNA alternative splicing regulation. Binds to splice sites in pre-mRNA and regulates splice site selection. Binds and stabilizes cytoplasmic mRNA. Contributes to the regulation of translation by modulating the interaction between the mRNA and eukaryotic initiation factors (By similarity). Regulates the transcription of numerous genes. Its transcriptional activity on the multidrug resistance gene MDR1 is enhanced in presence of the APEX1 acetylated form at 'Lys-6' and 'Lys-7'. Binds to promoters that contain a Y-box (5'-CTGATTGGCCAA-3'), such as MDR1 and HLA class II genes. Promotes separation of DNA strands that contain mismatches or are modified by cisplatin. Has endonucleolytic activity and can introduce nicks or breaks into double-stranded DNA (in vitro). May play a role in DNA repair. Component of the CRD-mediated complex that promotes MYC mRNA stability. Binds preferentially to the 5'-[CU]CUGCG-3' motif in vitro.